prostaglandin F2alpha 1-glyceryl ester + H2O = prostaglandin F2alpha + glycerol + H(+)
Rhea reaction RHEA:48300

Left side:
- prostaglandin F2alpha 1-glyceryl ester [prostaglandin F2α 1-glyceryl ester]: CHEBI:90233; formula C23H40O7, charge 0; SMILES CCCCC[C@H](O)/C=C/[C@@H]1[C@@H](C/C=C\CCCC(=O)OCC(O)CO)[C@@H](O)C[C@H]1O
- H2O [water]: CHEBI:15377; formula H2O, charge 0; SMILES O
Right side:
- prostaglandin F2alpha [prostaglandin F2α(1−)]: CHEBI:57404; formula C20H33O5, charge -1; SMILES CCCCC[C@H](O)/C=C/[C@@H]1[C@@H](C/C=C\CCCC(=O)[O-])[C@@H](O)C[C@H]1O
- glycerol: CHEBI:17754; formula C3H8O3, charge 0; SMILES OCC(O)CO
- H(+) [hydron]: CHEBI:15378; formula H, charge 1; SMILES [H+]
Reaction SMILES (left to right): CCCCC[C@H](O)/C=C/[C@@H]1[C@@H](C/C=C\CCCC(=O)OCC(O)CO)[C@@H](O)C[C@H]1O.[H]O[H]>>CCCCC[C@H](O)/C=C/[C@@H]1[C@@H](C/C=C\CCCC(=O)[O-])[C@@H](O)C[C@H]1O.OCC(O)CO.[H+]
Status: approved, chemically balanced.

Enzymes curated in Swiss-Prot (8 proteins, 5 organisms):
- Homo sapiens (Human): CES2, Cocaine esterase (O00748; physiological direction left-to-right; experimental; PMID:21049984); CES1, Liver carboxylesterase 1 (P23141; physiological direction left-to-right; experimental; PMID:21049984); MGLL, Monoglyceride lipase (Q99685; physiological direction left-to-right; experimental; PMID:21049984)
- Macaca fascicularis (Crab-eating macaque) (Cynomolgus monkey): CES1, Liver carboxylesterase 1 (O46421; physiological direction left-to-right; by similarity)
- Mus musculus (Mouse): Mgll, Monoglyceride lipase (O35678; physiological direction left-to-right; by similarity); Ces1, Liver carboxylesterase 1 (Q8VCC2; physiological direction left-to-right; by similarity)
- Oryctolagus cuniculus (Rabbit): CES2, Cocaine esterase (P14943; physiological direction left-to-right; by similarity)
- Rattus norvegicus (Rat): Mgll, Monoglyceride lipase (Q8R431; by similarity)

Literature: PMID:21049984, PMID:25301951
